E3 ubiquitin ligase: SPOP (speckle type BTB/POZ protein)
Species: Pongo abelii
Database: UbiBrowser, known E3 ligase substrates
Description: E3 family: Other

Substrates (1):
- BMI1 (BMI1 proto-oncogene, polycomb ring finger): PMID 22199232
